# Butyrylmallotochromene
KEGG compound C08997
Also called: 1-Butanone, 1-(6-((3-acetyl-2,4-dihydroxy-6-methoxy-5-methylphenyl)methyl)-5,7-dihydroxy-2,2-dimethyl-2H-1-benzopyran-8-yl)-

Properties
* Formula: C26H30O8
* Exact mass: 470.1941
* Mol weight: 470.51

Cross-references
* CAS: 116979-51-2
* PubChem: 11189
* ChEBI: 3248
* KNApSAcK: C00002418
* NIKKAJI: J292.907D
